1,2-Bis(3,4-dimethoxyphenyl)propane-1,3-diol (cpd02802) in ModelSEED biochemistry

formula C19H24O6, charge 0, mass 348.0; SMILES COc1ccc(C(O)C(CO)c2ccc(OC)c(OC)c2)cc1OC; InChIKey MLKIARXZUAHWAV-UHFFFAOYSA-N

Synonyms: 1,2-Bis(3,4-dimethoxyphenyl)-1,3-propanediol

KEGG C04597; MetaCyc 12-BIS34-DIMETHOXYPHENYLPROPANE-13-

Consumed in:
- H2O2 + 1,2-Bis(3,4-dimethoxyphenyl)propane-1,3-diol => 4 H2O + Veratraldehyde + 1-(3,4-Dimethylphenyl)ethane-1,2-diol (rxn03083, EC 1.11.1.14)
- H2O2 + 1,2-Bis(3,4-dimethoxyphenyl)propane-1,3-diol => H2O + Veratraldehyde + 1-(3,4-Dimethoxyphenyl)ethane-1,2-diol (rxn11608, EC 1.11.1.14)